Ortholog: geranyl diphosphate 2-C-methyltransferase
KEGG ortholog K16217
Symbol: gppmt
EC: 2.1.1.255

Functional classification:
* KEGG Orthology (KO) > Not Included in Pathway or Brite > Unclassified: metabolism > Enzymes with EC numbers
* Enzymes > 2. Transferases > 2.1  Transferring one-carbon groups > 2.1.1  Methyltransferases > 2.1.1.255  geranyl diphosphate 2-C-methyltransferase

References:
* Giglio S et al. Biosynthesis of 2-methylisoborneol in cyanobacteria. Environ Sci Technol 45:992-8 (2011) PMID:21174459
* Wang CM and Cane DE. Biochemistry and molecular genetics of the biosynthesis of the earthy odorant methylisoborneol in Streptomyces coelicolor. J Am Chem Soc 130:8908-9 (2008) PMID:18563898
